Organism: Homo sapiens

Regulation collected from pathway and interaction resources:
FES (Tyrosine-protein kinase Fes/Fps) acts on [this gene product] [HPRD, PhosphoPoint; PMID 7691175]
HCK (Tyrosine-protein kinase HCK) acts on [this gene product] [HPRD, PhosphoPoint; PMID 7782336]
AR (Androgen receptor) regulates transcription of [this gene product] [HTRIdb; PMID 20610535]
FOXP3 (Forkhead box protein P3) regulates transcription of [this gene product] [HTRIdb; PMID 20554955]

Intercellular roles and location: intracellular, plasma membrane, transmembrane
NetPath pathways: Tumor necrosis factor (TNF) alpha

Target: RASA3
Identifier: Q14644
Protein name: Ras GTPase-activating protein 3